EC 7.1.1.9: cytochrome-c oxidase (BRENDA) (part 3 of 16)

Reaction and mechanism:
- 4 ferrocytochrome c + O2 + 4 H+ = 4 ferricytochrome c + 2 H2O (mechanism of O2 reduction); Bacteria, eukaryota, Saccharomyces cerevisiae, Bos taurus [Chan 1990, Naqui 1986, Malmström 1979, Caughey 1976, Malmström 1990a]
- 4 ferrocytochrome c + O2 + 4 H+ = 4 ferricytochrome c + 2 H2O (mechanism of proton pumping); Mammalia, Bacteria, eukaryota, Saccharomyces cerevisiae, Bos taurus, Neurospora crassa [Chan 1990, Capaldi 1990b, Wikström 1981, Wikström 1979, Malmström 1990a, Malmström 1990b]
- 4 ferrocytochrome c + O2 + 4 H+ = 4 ferricytochrome c + 2 H2O (proposal for complete turnover cycle, i.e. intramolecular electron transfer, O2 reduction and proton pumping); Bacteria, eukaryota [Chan 1990]
- 4 ferrocytochrome c + O2 + 4 H+ = 4 ferricytochrome c + 2 H2O (proposed electron transfer pathway within the cytochrome c-cytochrome c oxidase complex); Bos taurus [Hill 1984]
- 4 ferrocytochrome c + O2 + 4 H+ = 4 ferricytochrome c + 2 H2O (proposed mechanism of proton translocation); Bos taurus [Verkhovsky 1999]
- 4 ferrocytochrome c + O2 + 4 H+ = 4 ferricytochrome c + 2 H2O (reaction mechanism); Bacteria, eukaryota [Capaldi 1990b]
- 4 ferrocytochrome c + O2 + 4 H+ = 4 ferricytochrome c + 2 H2O (reaction mechanism of cytochrome c with O2); eukaryota [Hill 1986]
- 4 ferrocytochrome c + O2 + 4 H+ = 4 ferricytochrome c + 2 H2O (schematic diagram of cytochrome c oxidase); eukaryota [Naqui 1986]
- 4 ferrocytochrome c + O2 + 4 H+ = 4 ferricytochrome c + 2 H2O (spectra of the A, PM, F and O itnermediate state of enzyme catalysis by use of a special cuvette to measure optical changes of millisecond freeze-hyperquench powder samples at temperatures below -23°C. Catalytic cycle of cytochrome c oxidase at low temperature is similar to that at room temperature); Paracoccus denitrificans [Wiertz 2006]
- 4 ferrocytochrome c + O2 + 4 H+ = 4 ferricytochrome c + 2 H2O (steady-state kinetics); Bacteria, eukaryota [Cooper 1990]
- 4 ferrocytochrome c + O2 + 4 H+ = 4 ferricytochrome c + 2 H2O (study of primary intermediates in the reaction of O2 with the fully reduced enzyme); Bos taurus [Han 1990]

Natural substrates and products:
- For all mutant strains, the NADH oxidation activity of membranes obtained from aerobic exponentially growing cultures is some higher than that of the wild-type strain (in the range of 1035% higher); Pseudomonas putida, Pseudomonas putida KT 2240 [Ugidos 2008]
- antioxidant enzyme activities may not be enhanced as part of adaptation in arctic fishes, at least not in the liver; Myoxocephalus quadricornis, Lycodes mucosus, Myoxocephalus octodecemspinosus, Zoarces americanus [Speers-Roesch 2005]
- cytochrome c oxidase is an efficient energy transducer that reduces oxygen to water and converts the released chemical energy into an electrochemical membrane potential. As a true proton pump, the enzyme translocates protons across the membrane against this potential; Bos taurus [Kim 2012]
- inactivation of the Cbb3-1 terminal oxidase in a strain containing a wild-type ANR gene lead to a 46% decrease in cytochrome b and to a 57% decrease in cytochrome c; Pseudomonas putida, Pseudomonas putida KT 2240 [Ugidos 2008]
- the enzyme also shows catalase activity; Paracoccus denitrificans [Hilbers 2013]
- the predominant entry point for protons going into the K-channel of cytochrome oxidase is the surface-exposed glutamic acid E101 in subunit II; Cereibacter sphaeroides [Tomson 2003]
- thyroid hormone T3 regulates the expression of COX subunits by both transcriptional and posttranslational mechanism; Rattus norvegicus [Sheehan 2004]
- ferricytochrome c + H2O -> ferrocytochrome c + O2 + H+; Drosophila melanogaster, Homo sapiens, Thermus thermophilus, Thermus thermophilus HB27 / ATCC BAA-163 / DSM 7039, Thermus thermophilus HB8 / ATCC 27634 / DSM 579 [Ren 2010, Unitt 2010, Radzi Noor 2012, Noor 2013]
- ferrocytochrome c + O2 + H+ -> ferricytochrome c + H2O; eukaryota, Homo sapiens, Mus musculus, Saccharomyces cerevisiae, Rattus norvegicus, Paracoccus denitrificans, Paracoccus denitrificans AO1, Beta vulgaris, Nicotiana tabacum, Vitis vinifera, Bos taurus, Cereibacter sphaeroides, Cereibacter sphaeroides 37-2, Arabidopsis thaliana, Thermus thermophilus, Pseudomonas stutzeri, Pseudomonas stutzeri ATCC 14405, Streptomyces lividans, Streptomyces lividans 1326, Pseudomonas stutzeri ZoBell / ATCC 14405, Desmonostoc muscorum [Collman 2009a, Collman 2009b, Bundschuh 2009, Chowanadisai 2010, Arciello 2010, Braun 2009, Cannino 2009, Antequera 2009, Collman 2009c, Koepke 2009, Nuskova 2010, Vaz 2010, Wishkerman 2011, Luo 2017, Hiser 2013, Kozuch 2013, Blomberg 2016, Hilbers 2013, Kovarova 2016, Steininger 2016, Ramzan 2017, Sedlak 2014, Torras 2017, Tarasenko 2017, Radin 2015]
- ferrocytochrome c + O2 + H+ -> ferricytochrome c + H2O; further papers [Du 2013, Xie 2014, Petrosillo 2013, Soloviov 2014, Zsengeller 2016, Svahn 2014, Kohlstaedt 2016, Osuda 2016, Blundell 2013, Zuo 2013, Sharma 2013, Lu 2014, Liang 2017, Buschmann 2014, Bhargava 2016]
- ferrocytochrome c + O2 -> ferricytochrome c + H2O; Bacteria, eukaryota [Capaldi 1990b]
- ferrocytochrome c + O2 -> ferricytochrome c + H2O (coordinated down regulation of mitochondrial genome-coded CytOX I and CytOX II and nuclear genome-coded CytOX IV and Vb mRNAs during hypoxia); Mus musculus, Rattus norvegicus [Vijayasarathy 2003]
- ferrocytochrome c + O2 -> ferricytochrome c + H2O (cytochrome c6 is at least one of the endogenous electron donors. In the thylakoid lumen cytochrome c6 can deliver electrons to cytochrome c oxidase); Synechocystis sp. PCC 6803 [Paumann 2004]
- ferrocytochrome c + O2 -> ferricytochrome c + H2O (terminal enzyme of the electron transport chain. The glucagon receptor/G-protein/c-AMP pathway regulates enzyme activity); Bos taurus [Lee 2005]
- ferrocytochrome c(H) + O2 -> ferricytochrome c(H) + H2O; Methylobacillus flagellatus KT [Strom 2004]

Substrates and products:
- accessibility and electrostatic charge of enzyme do not differ in a significant way among human, Arabidopsis thaliana and horse; Homo sapiens, Arabidopsis thaliana, Equus caballus [Rodriguez-Roldan 2006]
- cytochrome c purified from mammalian brain is phosphorylated on S47, phosphorylation is lost during ischemia. Both S47-phosphorylated and phosphomimetic cytochrome c show a lower oxygen consumption rate in reaction with isolated Cytc oxidase; Sus scrofa [Kalpage 2019]
- numerous organic aromatic compounds, which are not oxidized by cytochrome oxidase via the oxidase mechanism (i.e. using molecular oxygen as the terminal acceptor), can undergo a low rate oxidation by cytochrome oxidase via the peroxidase mechanism. Paracetamol and isonicotinic acid hydrazide are completely resistant to peroxidation by cytochrome oxidase; Bos taurus [Vygodina 2007]
- oxygenation of the tetradentate model both in MeCN and in other solvents produces a low-temperature-stable dioxygen-bridged peroxide with an O-O stretching vibration at 799 cm-1. Oxygenation of the tridentate model in EtCN solution generates a heme superoxide species with the copper moiety oxidized to copper(II). Coexistence of a heme superoxide and a bridged peroxide species in equivalent amounts when the oxygenation reaction is carried out in CH2Cl2/7% EtCN; synthetic construct [Liu 2007]
- the intermolecular electron transfer kinetics between CytcM and the soluble CuA domain, i.e. the donor binding and electron entry site, of subunit II of cytochrome c oxidase is investigated; Synechocystis sp. [Bernroitner 2009]
- 2,3,5,6-tetramethyl-p-phenylendiamine + O2 + H+ -> ? + H2O; Acidithiobacillus ferrooxidans [Sugio 2008]
- 2,3,5,6-tetramethyl-p-phenylenediamine + O2 -> ? + H2O; Rattus norvegicus, Rattus norvegicus Charles-Foster [Katyare 2008]
- 3,3'-diaminobenzidene-tetrahydrochloride + O2 + H+ -> ? + H2O; Rattus norvegicus, Mus musculus, Mus musculus C57B6 / S129 [Jones 2008]
- 4 ferrocytochrome c + O2 + 4 H+ -> 4 ferricytochrome c + 2 H2O; Streptomyces viridochromogenes, Streptomyces viridochromogenes VKM Ac-629 [Trubitsina 2015]
- 4 ferrocytochrome c + O2 + 4 H+/in -> 4 ferricytochrome c + 2 H2O; Sus scrofa, Aedes aegypti [Kalpage 2019, Gaviraghi 2019]
- amidopyrine + H2O2 -> ?; Bos taurus [Vygodina 2007]
- ascorbate + O2 -> ?; Methylobacillus flagellatus KT [Strom 2004]
- ascorbate + O2 -> ? + H2O (reaction of enzyme in detergent solution and reconstituted in phospholipid vesicles); Cereibacter sphaeroides [Faxen 2006]
- benzidine + H2O2 -> ?; Bos taurus [Vygodina 2007]
- diaminobenzidine + H2O2 -> ?; Bos taurus [Vygodina 2007]
- diaminodurene + O2 + H+ -> ?; Micrococcus luteus [Artzabatov 1987]
- ferrocytochrome c + O2 + H+ -> ferricytochrome c + H2O; Homo sapiens, Rattus norvegicus, Mus musculus, synthetic construct, Bos taurus, Odontotermes obesus [Campian 2007, Guo 2007, Iheagwara 2007, Cooper 2008, Murray 2007, Barnett 2008, Johnson 2008, Ramzan 2010, Devi 2009, Leavesley 2010]
- ferrocytochrome c + O2 + H+ <=> ferricytochrome c + H2O; Bacteria, eukaryota, Paracoccus denitrificans, Bacillus subtilis, Thermus thermophilus, Cereibacter sphaeroides, Rhodobacter capsulatus, Starkeya novella, Nitrobacter winogradskyi, Bacillus sp. PS3, Thermus thermophilus HB8 / ATCC 27634 / DSM 579, Bos taurus, Triticum aestivum, Nitrosomonas europaea, Erythrobacter longus, Homo sapiens, Sus scrofa, Dictyostelium discoideum, Pseudomonas sp., Pseudomonas sp. AM1, Bacillus subtilis W23, Squalus acanthias, Sphyrna lewini, Rattus norvegicus, Rhodopseudomonas palustris, Saccharomyces cerevisiae, Micrococcus luteus, Magnetospirillum magnetotacticum, Crithidia fasciculata, Carcharhinus limbatus, Rhizoprionodon terraenovae, Carcharhinus acronotus, Ovis aries, Methylobacillus flagellatus KT [Chan 1990, Ludwig 1987, Ludwig 1980, Nicholls 1974, Peiffer 1990, Numata 1989, Fee 1986, Muller 1988, Fukumori 1987, Brunori 1987b, Sinjorgo 1987a, De Vrij 1987, Sinjorgo 1987b, De Vrij 1986, Azzi 1986, Kadenbach 1986, Yamazaki 1985, Bisson 1985, Fukumori 1985, De Vrij 1983, Sone 1982, Merle 1982, Gennis 1982, Yamanaka 1981, Yamanaka 1980]

References:
[Chan 1990] Chan, S.I.; Li, P.M. Cytochrome c oxidase: understanding natures design of a proton pump (1990), Biochemistry, 29, 1-12.
[Capaldi 1990b] Capaldi, R.A. Structure and function of cytochrome c oxidase (1990), Annu. Rev. Biochem., 59, 569-596.
[Ludwig 1987] Ludwig, B. Cytochrome c oxidase in prokaryotes (1987), FEMS Microbiol. Rev., 46, 41-56.
[Naqui 1986] Naqui, A.; Chance, B. Reactive oxygen intermediates in biochemistry (1986), Annu. Rev. Biochem., 55, 137-166.
[Wikström 1981] Wikström, M.; Krab, K.; Saraste, M. Proton-translocating cytochrome complexes (1981), Annu. Rev. Biochem., 50, 623-655.
[Ludwig 1980] Ludwig, B. Heme aa3-type cytochrome c oxidases from bacteria (1980), Biochim. Biophys. Acta, 594, 177-189.
[Malmström 1979] Malmström, B.G. Cytochrome c oxidase. Structure and catalytic activity (1979), Biochim. Biophys. Acta, 549, 281-303.
[Wikström 1979] Wikström, M.; Krab, K. Proton-pumping cytochrome c oxidase (1979), Biochim. Biophys. Acta, 549, 177-222.
[Caughey 1976] Caughey, W.S.; Wallace, W.J.; Volpe, J.A.; Yoshikawa, S. Cytochrome c oxidase (1976), The Enzymes, 3rd Ed. (Boyer, P. D. , ed. ), 13, 299-344.
[Nicholls 1974] Nicholls, P.; Chance, B. Cytochrome c oxidase (1974), Mol. Mech. Oxygen Activ. (Hayaishi, O., ed.) Academic Press, New York, , 479-534.
[Peiffer 1990] Peiffer, W.E.; Ingle, R.T.; Ferguson-Miller, S. Structurally unique plant cytochrome c oxidase isolated from wheat germ, a rich source of plant mitochondrial enzymes (1990), Biochemistry, 29, 8696-8701.
[Malmström 1990a] Malmström, B.G. Cytochrome oxidase: some unsolved problems and controversial issues (1990), Arch. Biochem. Biophys., 280, 233-241.
[Cooper 1990] Cooper, C.E. The steady-state kinetics of cytochrome c oxidation by cytochrome oxidase (1990), Biochim. Biophys. Acta, 1017, 187-203.
[Han 1990] Han, S.; Ching, Y.C.; Rousseau, D.L. Primary intermediate in the reaction of oxygen with fully reduced cytochrome c oxidase (1990), Proc. Natl. Acad. Sci. USA, 87, 2491-2495.
[Numata 1989] Numata, M.; Yamazaki, T.; Fukumori, Y.; Yamanaka, T. Some properties of Nitrosomonas europaea cytochrome c oxidase (aa3-type) which lacks CuA (1989), J. Biochem., 105, 245-248.
[Fee 1986] Fee, J.A.; Kuila, D.; Mather, M.W.; Yoshida, T. Respiratory proteins from extremely thermophilic, aerobic bacteria (1986), Biochim. Biophys. Acta, 853, 153-185.
[Muller 1988] Muller, M.; Schläpfer, B.; Azzi, A. Preparation of a one-subunit cytochrome oxidase from Paracoccus denitrificans: spectral analysis and enzymatic activity (1988), Biochemistry, 27, 7546-7551.
[Fukumori 1987] Fukumori, Y.; Watanabe, K.; Yamanaka, T. Cytochrome aa3 from the aerobic photoheterotroph Erythrobacter longus: purification, and enzymatic and molecular features (1987), J. Biochem., 102, 777-784.
[Brunori 1987b] Brunori, M.; Antonini, G.; Malatesta, F.; Sarti, P.; Wilson, M.T. Structure and function of cytochrome oxidase: a second look (1987), Adv. Inorg. Biochem., 7, 93-154.
[Artzabatov 1987] Artzabatov, V.; Muller, M.; Azzi, A. Isolation and partial characterization of the cytochrome c oxidase of Micrococcus luteus (lysodeikticus) (1987), Arch. Biochem. Biophys., 257, 476-480.
[Sinjorgo 1987a] Sinjorgo, K.M.C.; Durak, I.; Dekker, H.L.; Edel, C.M.; Hakvoort, T.B.M.; van Gelder, B.F.; Muijsers, A.O. Bovine cytochrome c oxidases, purified from heart, skeletal muscle, liver and kidney, differ in the small subunits but show the same reaction kinetics with cytochrome c (1987), Biochim. Biophys. Acta, 893, 251-258.
[De Vrij 1987] De Vrij, W.; Konings, W.N. Kinetic characterization of cytochrome c oxidase from Bacillus subtilis (1987), Eur. J. Biochem., 166, 581-587.
[Sinjorgo 1987b] Sinjorgo, K.M.C.; Hakvoort, T.B.M.; Durak, I.; Draijer, J.W.; Post, J.K.P.; Muijsers, A.O. Human cytochrome c oxidase isoenzymes from heart and skeletal muscle: purification and properties (1987), Biochim. Biophys. Acta, 850, 144-150.
[Hill 1986] Hill, B.C.; Greenwood, C.; Nicholls, P. Intermediate steps in the reaction of cytochrome oxidase with molecular oxygen (1986), Biochim. Biophys. Acta, 853, 91-113.
[De Vrij 1986] De Vrij, W.; Poolman, B.; Konings, W.N.; Azzi, A. Purification, enzymatic properties, and reconstitution of cytochrome-c oxidase from Bacillus subtilis (1986), Methods Enzymol., 126, 159-173.
[Azzi 1986] Azzi, A.; Gennis, R.B. Purification of the aa3-type cytochrome-c oxidase from Rhodopseudomonas sphaeroides (1986), Methods Enzymol., 126, 138-145.
[Kadenbach 1986] Kadenbach, B.; Stroh, A.; Ungibauer, M.; Kuhn-Nentwig, L.; Buge, U.; Jarausch, J. Isozymes of cytochrome-c oxidase: characterization and isolation from different tissues (1986), Methods Enzymol., 126, 32-45.
[Yamazaki 1985] Yamazaki, T.; Fukumori, Y.; Yamanaka, T. Cytochrome a1 of Nitrosomonas europaea resemble aa3-type cytochrome c oxidase in many respects (1985), Biochim. Biophys. Acta, 810, 174-183.
[Bisson 1985] Bisson, R.; Schiavo, G.; Papini, E. Cytochrome c oxidase from the slime mold Dictyostelium discoideum: purification and characterization (1985), Biochemistry, 24, 7845-7852.
[Fukumori 1985] Fukumori, Y.; Nakayama, K.; Yamanaka, T. Cytochrome c oxidase of Pseudomonas AM 1: purification, and molecular and enzymatic properties (1985), J. Biochem., 98, 493-499.
[De Vrij 1983] De Vrij, W.; Azzi, A.; Konings, W.N. Structural and functional properties of cytochrome c oxidase from Bacillus subtilis W23 (1983), Eur. J. Biochem., 131, 97-103.
[Sone 1982] Sone, N.; Yanagita, Y. A cytochrome aa3-type terminal oxidase of a thermophilic bacterium. Purification, properties and proton pumping (1982), Biochim. Biophys. Acta, 682, 216-226.
[Merle 1982] Merle, P.; Kadenbach, B. Kinetic and structural differences between cytochrome c oxidases from beef liver and heart (1982), Eur. J. Biochem., 125, 239-244.
[Gennis 1982] Gennis, R.B.; Casey, R.P.; Azzi, A.; Ludwig, B. Purification and characterization of the cytochrome c oxidase from Rhodopseudomonas sphaeroides (1982), Eur. J. Biochem., 125, 189-195.
[Yamanaka 1981] Yamanaka, T.; Kamita, Y.; Fukumori, Y. Molecular and enzymatic properties of cytochrome aa3-type terminal oxidase derived from Nitrobacter agilis (1981), J. Biochem., 89, 265-273.
[Yamanaka 1980] Yamanaka, T.; Fujii, K. Cytochrome a-type terminal oxidase derived from Thiobacillus novellus. Molecular and enzymatic properties (1980), Biochim. Biophys. Acta, 591, 53-62.
[Hill 1984] Hill, B.C.; Greenwood, C. Kinetic evidence for the re-definition of electron transfer pathways from cytochrome c to O2 within cytochrome oxidase (1984), FEBS Lett., 166, 362-366.
[Malmström 1990b] Malmström, B.G. Cytochrome c oxidase as a redox-linked proton pump (1990), Chem. Rev., 90, 1247-1260.
[Verkhovsky 1999] Verkhovsky, M.I.; Jasaitis, A.; Verkhovskaya, M.L.; Morgan, J.E.; Wikstrom, M. Proton translocation by cytochrome c oxidase (1999), Nature, 400, 480-483.
[Sheehan 2004] Sheehan, T.E.; Kumar, P.A.; Hood, D.A. Tissue-specific regulation of cytochrome c oxidase subunit expression by thyroid hormone (2004), Am. J. Physiol., 286, E968-E974.
[Tomson 2003] Tomson, F.L.; Morgan, J.E.; Gu, G.; Barquera, B.; Vygodina, T.V.; Gennis, R.B. Substitutions for glutamate 101 in subunit II of cytochrome c oxidase from Rhodobacter sphaeroides result in blocking the proton-conducting K-channel (2003), Biochemistry, 42, 1711-1717.
[Vijayasarathy 2003] Vijayasarathy, C.; Damle, S.; Prabu, S.K.; Otto, C.M.; Avadhani, N.G. Adaptive changes in the expression of nuclear and mitochondrial encoded subunits of cytochrome c oxidase and the catalytic activity during hypoxia (2003), Eur. J. Biochem., 270, 871-879.
[Paumann 2004] Paumann, M.; Feichtinger, M.; Bernroitner, M.; Goldfuhs, J.; Jakopitsch, C.; Furtmuller, P.G.; Regelsberger, G.; Peschek, G.A.; Obinger, C. Kinetics of interprotein electron transfer between cytochrome c6 and the soluble CuA domain of cyanobacterial cytochrome c oxidase (2004), FEBS Lett., 576, 101-106.
[Lee 2005] Lee, I.; Salomon, A.R.; Ficarro, S.; Mathes, I.; Lottspeich, F.; Grossman, L.; Hüttemann, M. cAMP-dependent tyrosine phosphorylation of subunit I inhibits cytochrome c oxidase activity (2005), J. Biol. Chem., 280, 6094-6110.
[Strom 2004] Strom, E.V.; Dinarieva, T.Y.; Netrusov, A.I. The cytochrome cbo from the obligate methylotroph Methylobacillus flagellatus KT is a cytochrome c oxidase (2004), Microbiology, 73, 124-128.
[Rodriguez-Roldan 2006] Rodriguez-Roldan, V.; Garcia-Heredia, J.M.; Navarro, J.A.; Hervas, M.; De la Cerda, B.; Molina-Heredia, F.P.; De la Rosa, M.A. A comparative kinetic analysis of the reactivity of plant, horse, and human respiratory cytochrome c towards cytochrome c oxidase (2006), Biochem. Biophys. Res. Commun., 346, 1108-1113.
[Wiertz 2006] Wiertz, F.G.; de Vries, S. Low-temperature kinetic measurements of microsecond freeze-hyperquench (MHQ) cytochrome oxidase monitored by UV-visible spectroscopy with a newly designed cuvette (2006), Biochem. Soc. Trans., 34, 136-138.
[Faxen 2006] Faxen, K.; Salomonsson, L.; Adelroth, P.; Brzezinski, P. Inhibition of proton pumping by zinc ions during specific reaction steps in cytochrome c oxidase (2006), Biochim. Biophys. Acta, 1757, 388-394.
[Speers-Roesch 2005] Speers-Roesch, B.; Ballantyne, J.S. Activities of antioxidant enzymes and cytochrome c oxidase in liver of Arctic and temperate teleosts (2005), Comp. Biochem. Physiol. A, 140, 487-494.
[Campian 2007] Campian, J.L.; Gao, X.; Qian, M.; Eaton, J.W. Cytochrome C oxidase activity and oxygen tolerance (2007), J. Biol. Chem., 282, 12430-12438.
[Guo 2007] Guo, D.; Nguyen, T.; Ogbi, M.; Tawfik, H.; Ma, G.; Yu, Q.; Caldwell, R.W.; Johnson, J.A. Protein kinase C-epsilon coimmunoprecipitates with cytochrome oxidase subunit IV and is associated with improved cytochrome-c oxidase activity and cardioprotection (2007), Am. J. Physiol. Heart Circ. Physiol., 293, H2219-H2230.
[Vygodina 2007] Vygodina, T.V.; Konstantinov, A.A. Peroxidase activity of mitochondrial cytochrome c oxidase (2007), Biochemistry (Moscow), 72, 1056-1064.
[Iheagwara 2007] Iheagwara, K.N.; Thom, S.R.; Deutschman, C.S.; Levy, R.J. Myocardial cytochrome oxidase activity is decreased following carbon monoxide exposure (2007), Biochim. Biophys. Acta, 1772, 1112-1116.
[Cooper 2008] Cooper, C.E.; Mason, M.G.; Nicholls, P. A dynamic model of nitric oxide inhibition of mitochondrial cytochrome c oxidase (2008), Biochim. Biophys. Acta, 1777, 867-876.
[Sugio 2008] Sugio, T.; Fujii, M.; Ninomiya, Y.; Kanao, T.; Negishi, A.; Takeuchi, F. Reduction of Hg2+ with reduced mammalian cytochrome c by cytochrome c oxidase purified from a mercury-resistant acidithiobacillus ferrooxidans strain, MON-1 (2008), Biosci. Biotechnol. Biochem., 72, 1756-1763.
[Murray 2007] Murray, J.; Schilling, B.; Row, R.H.; Yoo, C.B.; Gibson, B.W.; Marusich, M.F.; Capaldi, R.A. Small-scale immunopurification of cytochrome c oxidase for a high-throughput multiplexing analysis of enzyme activity and amount (2007), Biotechnol. Appl. Biochem., 48, 167-178.
[Liu 2007] Liu, J.G.; Naruta, Y.; Tani, F. Synthetic models of the active site of cytochrome C oxidase: influence of tridentate or tetradentate copper chelates bearing a His--Tyr linkage mimic on dioxygen adduct formation by heme/Cu complexes (2007), Chemistry, 13, 6365-6378.
[Ugidos 2008] Ugidos, A.; Morales, G.; Rial, E.; Williams, H.D.; Rojo, F. The coordinate regulation of multiple terminal oxidases by the Pseudomonas putida ANR global regulator (2008), Environ. Microbiol., 10, 1690-1702.
[Barnett 2008] Barnett, M.; Lin, D.; Akoyev, V.; Willard, L.; Takemoto, D. Protein kinase C epsilon activates lens mitochondrial cytochrome c oxidase subunit IV during hypoxia (2008), Exp. Eye Res., 86, 226-234.
[Johnson 2008] Johnson, W.T.; Anderson, C.M. Cardiac cytochrome C oxidase activity and contents of subunits 1 and 4 are altered in offspring by low prenatal copper intake by rat dams (2008), J. Nutr., 138, 1269-1273.
[Jones 2008] Jones, F.S.; Jing, J.; Stonehouse, A.H.; Stevens, A.; Edelman, G.M. Caffeine stimulates cytochrome oxidase expression and activity in the striatum in a sexually dimorphic manner (2008), Mol. Pharmacol., 74, 673-684.
[Katyare 2008] Katyare, S.S.; Patel, S.P.; Modi, H.R. Diabetic modulation of the temperature kinetics properties of cytochrome oxidase activity in rat brain mitochondria (2008), Neurochem. Res., 33, 422-429.
[Bernroitner 2009] Bernroitner, M.; Tangl, D.; Lucini, C.; Furtmueller, P.G.; Peschek, G.A.; Obinger, C. Cyanobacterial cytochrome c(M): probing its role as electron donor for Cu(A) of cytochrome c oxidase (2009), Biochim. Biophys. Acta, 1787, 135-143.
[Collman 2009a] Collman, J.P.; Dey, A.; Barile, C.J.; Ghosh, S.; Decreau, R.A. Inhibition of electrocatalytic O(2) reduction of functional CcO models by competitive, non-competitive, and mixed inhibitors (2009), Inorg. Chem., 48, 10528-10534.
[Collman 2009b] Collman, J.P.; Ghosh, S.; Dey, A.; Decreau, R.A.; Yang, Y. Catalytic reduction of O2 by cytochrome C using a synthetic model of cytochrome C oxidase (2009), J. Am. Chem. Soc., 131, 5034-5035.
[Bundschuh 2009] Bundschuh, F.A.; Hannappel, A.; Anderka, O.; Ludwig, B. Surf1, associated with Leigh syndrome in humans, is a heme-binding protein in bacterial oxidase biogenesis (2009), J. Biol. Chem., 284, 25735-25741.
[Chowanadisai 2010] Chowanadisai, W.; Bauerly, K.A.; Tchaparian, E.; Wong, A.; Cortopassi, G.A.; Rucker, R.B. Pyrroloquinoline quinone stimulates mitochondrial biogenesis through CREB phosphorylation and increased PGC-1{alpha} expression (2010), J. Biol. Chem., 285, 142-152.
[Arciello 2010] Arciello, M.; Capo, C.R.; Cozzolino, M.; Ferri, A.; Nencini, M.; Carri, M.T.; Rossi, L. Inactivation of cytochrome c oxidase by mutant SOD1s in mouse motoneuronal NSC-34 cells is independent from copper availability but is because of nitric oxide (2010), J. Neurochem., 112, 183-192.
[Braun 2009] Braun, H.P.; Sunderhaus, S.; Boekema, E.J.; Kouril, R. Chapter 10 purification of the cytochrome C reductase/cytochrome C oxidase super complex of yeast mitochondria (2009), Methods Enzymol., 456, 183-190.
[Cannino 2009] Cannino, G.; Ferruggia, E.; Rinaldi, A.M. Proteins participating to the post-transcriptional regulation of the mitochondrial cytochrome c oxidase subunit IV via elements located in the 3UTR (2009), Mitochondrion, 9, 471-480.
[Antequera 2009] Antequera, D.; Vargas, T.; Ugalde, C.; Spuch, C.; Molina, J.A.; Ferrer, I.; Bermejo-Pareja, F.; Carro, E. Cytoplasmic gelsolin increases mitochondrial activity and reduces Abeta burden in a mouse model of Alzheimers disease (2009), Neurobiol. Dis., 36, 42-50.
[Collman 2009c] Collman, J.P.; Dey, A.; Yang, Y.; Ghosh, S.; Decreau, R.A. O2 reduction by a functional heme/nonheme bis-iron NOR model complex (2009), Proc. Natl. Acad. Sci. USA, 106, 10528-10533.
[Koepke 2009] Koepke, J.; Olkhova, E.; Angerer, H.; Mueller, H.; Peng, G.; Michel, H. High resolution crystal structure of Paracoccus denitrificans cytochrome c oxidase: new insights into the active site and the proton transfer pathways (2009), Biochim. Biophys. Acta, 1787, 635-645.
[Ramzan 2010] Ramzan, R.; Staniek, K.; Kadenbach, B.; Vogt, S. Mitochondrial respiration and membrane potential are regulated by the allosteric ATP-inhibition of cytochrome c oxidase (2010), Biochim. Biophys. Acta, 1797, 1672-1680.
[Devi 2009] Devi, K.; Kothamasi, D. Pseudomonas fluorescens CHA0 can kill subterranean termite Odontotermes obesus by inhibiting cytochrome c oxidase of the termite respiratory chain (2009), FEMS Microbiol. Lett., 300, 195-200.
[Nuskova 2010] Nuskova, H.; Vrbacky, M.; Drahota, Z.; Houstek, J. Cyanide inhibition and pyruvate-induced recovery of cytochrome c oxidase (2010), J. Bioenerg. Biomembr., 42, 395-403.
[Vaz 2010] Vaz, A.R.; Delgado-Esteban, M.; Brito, M.A.; Bolanos, J.P.; Brites, D.; Almeida, A. Bilirubin selectively inhibits cytochrome c oxidase activity and induces apoptosis in immature cortical neurons: assessment of the protective effects of glycoursodeoxycholic acid (2010), J. Neurochem., 112, 56-65.
[Wishkerman 2011] Wishkerman, A.; Greiner, S.; Ghyczy, M.; Boros, M.; Rausch, T.; Lenhart, K.; Keppler, F. Enhanced formation of methane in plant cell cultures by inhibition of cytochrome c oxidase (2011), Plant Cell Environ., 34, 457-464.
[Leavesley 2010] Leavesley, H.B.; Li, L.; Mukhopadhyay, S.; Borowitz, J.L.; Isom, G.E. Nitrite-mediated antagonism of cyanide inhibition of cytochrome c oxidase in dopamine neurons (2010), Toxicol. Sci., 115, 569-576.
[Ren 2010] Ren, J.C.; Rebrin, I.; Klichko, V.; Orr, W.C.; Sohal, R.S. Cytochrome c oxidase loses catalytic activity and structural integrity during the aging process in Drosophila melanogaster (2010), Biochem. Biophys. Res. Commun., 401, 64-68.
[Unitt 2010] Unitt, D.; Hollis, V.; Palacios-Callender, M.; Frakich, N.; Moncada, S. Inactivation of nitric oxide by cytochrome c oxidase under steady-state oxygen conditions (2010), Biochim. Biophys. Acta, 1797, 371-377.
[Kim 2012] Kim, Y.C.; Hummer, G. Proton-pumping mechanism of cytochrome c oxidase: a kinetic master-equation approach (2012), Biochim. Biophys. Acta, 1817, 526-536.
[Radzi Noor 2012] Radzi Noor, M.; Soulimane, T. Bioenergetics at extreme temperature: Thermus thermophilus ba3- and caa3-type cytochrome c oxidases (2012), Biochim. Biophys. Acta, 1817, 638-649.
[Noor 2013] Noor, M.R.; Soulimane, T. Structure of caa3 cytochrome c oxidase - a nature-made enzyme-substrate complex (2013), Biol. Chem., 394, 579-591.
[Luo 2017] Luo, F.; Shinzawa-Itoh, K.; Hagimoto, K.; Shimada, A.; Shimada, S.; Yamashita, E.; Yoshikawa, S.; Tsukihara, T. Structure of bovine cytochrome c oxidase crystallized at a neutral pH using a fluorinated detergent (2017), Acta Crystallogr. Sect. F, 73, 416-422 .
[Hiser 2013] Hiser, C.; Buhrow, L.; Liu, J.; Kuhn, L.; Ferguson-Miller, S. A conserved amphipathic ligand binding region influences K-path-dependent activity of cytochrome C oxidase (2013), Biochemistry, 52, 1385-1396 .
[Kozuch 2013] Kozuch, J.; von der Hocht, I.; Hilbers, F.; Michel, H.; Weidinger, I.M. Resonance Raman characterization of the ammonia-generated oxo intermediate of cytochrome c oxidase from Paracoccus denitrificans (2013), Biochemistry, 52, 6197-6202 .
[Blomberg 2016] Blomberg, M.R. Mechanism of oxygen reduction in cytochrome c oxidase and the role of the active site tyrosine (2016), Biochemistry, 55, 489-500 .
[Hilbers 2013] Hilbers, F.; Von Der Hocht, I.; Ludwig, B.; Michel, H. True wild type and recombinant wild type cytochrome c oxidase from Paracoccus denitrificans show a 20-fold difference in their catalase activity (2013), Biochim. Biophys. Acta, 1827, 319-327 .
[Kovarova 2016] Kovarova, N.; Pecina, P.; Nuskova, H.; Vrbacky, M.; Zeviani, M.; Mracek, T.; Viscomi, C.; Houstek, J. Tissue- and species-specific differences in cytochrome c oxidase assembly induced by SURF1 defects (2016), Biochim. Biophys. Acta, 1862, 705-715 .
[Trubitsina 2015] Trubitsina, L.I.; Tishchenko, S.V.; Gabdulkhakov, A.G.; Lisov, A.V.; Zakharova, M.V.; Leontievsky, A.A. Structural and functional characterization of two-domain laccase from Streptomyces viridochromogenes (2015), Biochimie, 112, 151-159 .
[Steininger 2016] Steininger, C.; Reiner-Rozman, C.; Schwaighofer, A.; Knoll, W.; Naumann, R.L. Kinetics of cytochrome c oxidase from R. sphaeroides initiated by direct electron transfer followed by tr-SEIRAS (2016), Bioelectrochemistry, 112, 1-8 .
[Ramzan 2017] Ramzan, R.; Schaper, A.K.; Weber, P.; Rhiel, A.; Siddiq, M.S.; Vogt, S. Mitochondrial cytochrome c oxidase is inhibited by ATP only at very high ATP/ADP ratios (2017), Biol. Chem., 398, 737-750 .
[Sedlak 2014] Sedlak, E.; Varhac, R.; Musatov, A.; Robinson, N.C. The kinetic stability of cytochrome C oxidase effect of bound phospholipid and dimerization (2014), Biophys. J., 107, 2941-2949 .
[Torras 2017] Torras, J.; Maccarrone, M.; Dainese, E. Molecular dynamics study on the apo- and holo-forms of 5-lipoxygenase (2017), Biotechnol. Appl. Biochem., 65, 54-61.
[Tarasenko 2017] Tarasenko, T.N.; Pacheco, S.E.; Koenig, M.K.; Gomez-Rodriguez, J.; Kapnick, S.M.; Diaz, F.; Zerfas, P.M.; Barca, E.; Sudderth, J.; DeBerardinis, R.J.; Covian, R.; Balaban, R.S.; DiMauro, S.; McGuire, P.J. Cytochrome c oxidase activity is a metabolic checkpoint that regulates cell fate decisions during T cell activation and differentiation (2017), Cell Metab., 25, 1254-1268 .
[Radin 2015] Radin, I.; Mansilla, N.; Roedel, G.; Steinebrunner, I. The Arabidopsis COX11 homolog is essential for cytochrome c oxidase activity (2015), Front. Plant Sci., 6, 1091 .
[Du 2013] Du, W.G.; Noodleman, L. Density functional study for the bridged dinuclear center based on a high-resolution X-ray crystal structure of ba3 cytochrome c oxidase from Thermus thermophilus (2013), Inorg. Chem., 52, 14072-14088 .
[Xie 2014] Xie, H.; Buschmann, S.; Langer, J.D.; Ludwig, B.; Michel, H. Biochemical and biophysical characterization of the two isoforms of cbb3-type cytochrome c oxidase from Pseudomonas stutzeri (2014), J. Bacteriol., 196, 472-482 .
[Petrosillo 2013] Petrosillo, G.; De Benedictis, V.; Ruggiero, F.M.; Paradies, G. Decline in cytochrome c oxidase activity in rat-brain mitochondria with aging. Role of peroxidized cardiolipin and beneficial effect of melatonin (2013), J. Bioenerg. Biomembr., 45, 431-440 .
[Soloviov 2014] Soloviov, M.; Meuwly, M. CO-dynamics in the active site of cytochrome c oxidase (2014), J. Chem. Phys., 140, 145101 .
[Zsengeller 2016] Zsengeller, Z.K.; Rosen, S. The use of cytochrome c oxidase enzyme activity and immunohistochemistry in defining mitochondrial injury in kidney disease (2016), J. Histochem. Cytochem., 64, 546-555 .
[Svahn 2014] Svahn, E.; Faxen, K.; Gennis, R.B.; Brzezinski, P. Proton pumping by an inactive structural variant of cytochrome c oxidase (2014), J. Inorg. Biochem., 140, 6-11 .
[Kohlstaedt 2016] Kohlstaedt, M.; Buschmann, S.; Xie, H.; Resemann, A.; Warkentin, E.; Langer, J.D.; Michel, H. Identification and characterization of the novel subunit CcoM in the cbb3-cytochrome c oxidase from Pseudomonas stutzeri ZoBell (2016), mBio, 7, e01921-15 .
[Osuda 2016] Osuda, Y.; Shinzawa-Itoh, K.; Tani, K.; Maeda, S.; Yoshikawa, S.; Tsukihara, T.; Gerle, C. Two-dimensional crystallization of monomeric bovine cytochrome c oxidase with bound cytochrome c in reconstituted lipid membranes (2016), Microscopy, 65, 263-267 .
[Blundell 2013] Blundell, K.L.; Wilson, M.T.; Svistunenko, D.A.; Vijgenboom, E.; Worrall, J.A. Morphological development and cytochrome c oxidase activity in Streptomyces lividans are dependent on the action of a copper bound Sco protein (2013), Open Biology, 3, 120163 .
[Zuo 2013] Zuo, X.; Dong, D.; Sun, M.; Xie, H.; Kang, Y.J. Homocysteine restricts copper availability leading to suppression of cytochrome C oxidase activity in phenylephrine-treated cardiomyocytes (2013), PLoS ONE, 8, e67549 .
[Sharma 2013] Sharma, V.; Karlin, K.D.; Wikstroem, M. Computational study of the activated O(H) state in the catalytic mechanism of cytochrome c oxidase (2013), Proc. Natl. Acad. Sci. USA, 110, 16844-16849 .
[Lu 2014] Lu, J.; Gunner, M.R. Characterizing the proton loading site in cytochrome c oxidase (2014), Proc. Natl. Acad. Sci. USA, 111, 12414-12419 .
[Liang 2017] Liang, R.; Swanson, J.M.J.; Wikstroem, M.; Voth, G.A. Understanding the essential proton-pumping kinetic gates and decoupling mutations in cytochrome c oxidase (2017), Proc. Natl. Acad. Sci. USA, 114, 5924-5929 .
[Buschmann 2014] Buschmann, S.; Richers, S.; Ermler, U.; Michel, H. A decade of crystallization drops crystallization of the cbb3 cytochrome c oxidase from Pseudomonas stutzeri (2014), Protein Sci., 23, 411-422 .
[Bhargava 2016] Bhargava, S.; Chouhan, S. Diazotrophic specific cytochrome c oxidase required to overcome light stress in the cyanobacterium Nostoc muscorum (2016), World J. Microbiol. Biotechnol., 32, 2-2 .
[Kalpage 2019] Kalpage, H.A.; Vaishnav, A.; Liu, J.; Varughese, A.; Wan, J.; Turner, A.A.; Ji, Q.; Zurek, M.P.; Kapralov, A.A.; Kagan, V.E.; Brunzelle, J.S.; Recanati, M.A.; Grossman, L.I.; Sanderson, T.H.; Lee, I.; Salomon, A.R.; Edwards, B.F.P.; Huettemann, M. Serine-47 phosphorylation of cytochrome c in the mammalian brain regulates cytochrome c oxidase and caspase-3 activity (2019), FASEB J., 33, 13503-13514 .
[Gaviraghi 2019] Gaviraghi, A.; Correa Soares, J.; Mignaco, J.; Fontes, C.; Oliveira, M. Mitochondrial glycerol phosphate oxidation is modulated by adenylates through allosteric regulation of cytochrome c oxidase activity in mosquito flight muscle (2019), Insect Biochem. Mol. Biol., 114, 103226 .